Ligand: conteltinib
Type: synthetic organic, approved drug

Targets:
1. protein tyrosine kinase 2 [PTK2] (inhibitor, inhibition; pIC50 7.7; human)
2. protein tyrosine kinase 2 beta [PTK2B] (inhibitor, inhibition; pIC50 7.7; human)